MNXR133029: aldehyde dehydrogenase (NAD(+))

Reaction: NADH (MNXM10) + 2 H(+) (MNXM1) + 3,4-dimethoxybenzoate (MNXM6772) = 3,4-dimethoxybenzaldehyde (MNXM2607) + NAD(+) (MNXM8) + H2O (WATER)
Mass and charge balanced.
Compounds:
- NADH (MNXM10; chebi:57945), C21H27N7O14P2, charge -2, SMILES NC(=O)C1=CN([C@@H]2O[C@H](COP(=O)([O-])OP(=O)([O-])OC[C@H]3O[C@@H](N4C=NC5=C4N=CN=C5N)[C@H](O)[C@@H]3O)[C@@H](O)[C@H]2O)C=CC1
- H(+) (MNXM1; mnx:PROTON), H, charge 1, SMILES [H+]
- 3,4-dimethoxybenzoate (MNXM6772; chebi:232416), C9H9O4, charge -1, SMILES COC1=C(OC)C=C(C(=O)[O-])C=C1
- 3,4-dimethoxybenzaldehyde (MNXM2607; chebi:17098), C9H10O3, charge 0, SMILES COC1=C(OC)C=C(C=O)C=C1
- NAD(+) (MNXM8; chebi:57540), C21H26N7O14P2, charge -1, SMILES NC(=O)C1=CC=C[N+]([C@@H]2O[C@H](COP(=O)([O-])OP(=O)([O-])OC[C@H]3O[C@@H](N4C=NC5=C4N=CN=C5N)[C@H](O)[C@@H]3O)[C@@H](O)[C@H]2O)=C1
- H2O (WATER; mnx:WATER), H2O, charge 0, SMILES [H]O[H]
EC numbers: 1.2.1.3 (aldehyde dehydrogenase (NAD(+)))

The same reaction in each source database:
- SABIO-RK 6888: NAD+ + H2O + Veratraldehyde = NADH + H+ + 3,4-Dimethoxybenzoate
